# Dyrk1a

Organism: Mus musculus
Source: iPTMnet
Note: the organism is that of the substrates

Substrates (phosphorylation sites) (3):
- Grin2a (glutamate receptor, ionotropic, NMDA2A (epsilon 1)): S1048 (RLIMS-P); PMID 25368549
- Cdkn1b (cyclin dependent kinase inhibitor 1B): S10 (RLIMS-P); PMID 24806449
- Stxbp1 (syntaxin binding protein 1): T479 (RLIMS-P); PMID 22765017
